Regulator: IRAK2
Type: protein
Organism: Homo sapiens
Identifier: O43187
Protein name: Interleukin-1 receptor-associated kinase-like 2

Targets:
IRAK2 up-regulates the activity of IL1R1 by binding. PMID 35486320
IRAK2 down-regulates the activity of SRSF1 by phosphorylation. PMID 28990926